Cholesterol biosynthesis in Cavia porcellus (Guinea pig)

Class: Steroid biosynthesis

Member: 3-beta-hydroxysteroid-Delta(8),Delta(7)-isomerase, gene EBP, UniProt Q60490, EC 5.3.3.5, 3.3.2.11
  lathosterol => 5alpha-cholest-8-en-3beta-ol [RHEA:15281]
  zymosterol => 5alpha-cholesta-7,24-dien-3beta-ol [RHEA:33999]
  5,6alpha-epoxy-5alpha-cholestan-3beta-ol + H2O => 5alpha-cholestane-3beta,5,6beta-triol [RHEA:11964]
  5,6beta-epoxy-5beta-cholestan-3beta-ol + H2O => 5alpha-cholestane-3beta,5,6beta-triol [RHEA:15113]
  Location: Endoplasmic reticulum membrane; Multi-pass membrane protein. Nucleus envelope. Cytoplasmic vesicle
  Evidence for the pathway: by similarity
